trans-resveratrol + ATP + H2O = 3,5-dihydroxy-trans-stilbene 4'-O-phosphate + AMP + phosphate + 2 H(+)
Rhea reaction RHEA:87991

Left side:
- trans-resveratrol: CHEBI:45713; formula C14H12O3, charge 0; SMILES Oc1ccc(/C=C/c2cc(O)cc(O)c2)cc1
- ATP [ATP(4−)]: CHEBI:30616; formula C10H12N5O13P3, charge -4; SMILES Nc1ncnc2c1ncn2[C@@H]1O[C@H](COP(=O)([O-])OP(=O)([O-])OP(=O)([O-])[O-])[C@@H](O)[C@H]1O
- H2O [water]: CHEBI:15377; formula H2O, charge 0; SMILES O
Right side:
- 3,5-dihydroxy-trans-stilbene 4'-O-phosphate [3,5-dihydroxy-trans-stilbene 4'-O-phosphate(2-)]: CHEBI:747528; formula C14H11O6P, charge -2
- AMP [adenosine 5'-monophosphate(2−)]: CHEBI:456215; formula C10H12N5O7P, charge -2; SMILES Nc1ncnc2c1ncn2[C@@H]1O[C@H](COP(=O)([O-])[O-])[C@@H](O)[C@H]1O
- phosphate [hydrogenphosphate]: CHEBI:43474; formula HO4P, charge -2; SMILES O=P([O-])([O-])O
- 2 x H(+) [hydron]: CHEBI:15378; formula H, charge 1; SMILES [H+]
Status: approved, chemically balanced.
Comment: Published in: Hsu, C., Tsai, H.Y., Chen, S.D., Chang, C.F. and Su, N.W. Molecular insights into a promiscuous dikinase catalyzing monophosphorylation of structurally diverse natural polyphenols. ACS Catalysis 15 (2025) 13179–13191. DOI:10.1021/acscatal.5c03147
